Candidate Homo sapiens genes, from OCR of the figure and alias matching: GSDMD, GSDME, GSDMB, GSDMC, GZMA, GZMB, NINJ1, HMGB1, TNF

Caption: Overview of gasdermin (GSDM)-mediated pyroptosis and NINJ1-mediated plasma membrane rupture. The schematic illustrates the signaling cascade of GSDM-mediated pyroptosis and the subsequent terminal membrane rupture executed by NINJ1. In the canonical inflammasome pathway, pattern recognition receptors (PRRs) assemble inflammasomes to activate caspase-1, which cleaves GSDMD at its interdomain linker, liberating the N-terminal domain (GSDMD-NT) from the autoinhibitory full-length (GSDMD-FL) form. In the noncanonical pathway, intracellular lipopolysaccharide (LPS) directly activates caspase-4/-5 (human) or caspase-11 (mouse), which in turn cleaves GSDMD. The liberated GSDMD-NT translocates to the plasma membrane, oligomerizes, and inserts into lipid bilayers to form large β-barrel pores, permitting the release of small damage-associated molecular patterns (DAMPs) and proinflammatory cytokines, such as interleukins, IL-1β and IL-18, while also initiating ionic fluxes, including K+ efflux and Na+–Ca2+ influx, leading to osmotic imbalance and cell swelling. In addition to GSDMD, other GSDM family members are activated by distinct mechanisms: GSDMA is cleaved by bacterial virulence factor SpeB during Streptococcus infection; GSDMB is activated by granzyme A (GZMA) from cytotoxic lymphocytes; GSDMC is cleaved by caspase-8 upon TNF-α signaling or α-ketoglutarate-induced oxidative stress; GSDME is activated by caspase-3 downstream of apoptosis or by granzyme B (GZMB) from immune effector cells. While GSDM pores disrupt ionic homeostasis and initiate early membrane permeabilization, they are insufficient for releasing large cytoplasmic contents, such as HMGB1 and LDH. The terminal plasma membrane rupture step requires the activation of NINJ1. In its resting state, NINJ1 exists in an autoinhibited conformation as dimers or trimers. Upon osmotic swelling and membrane tension, NINJ1 undergoes conformational rearrangement to assemble into filamentous arrays, which excise portions of the plasma membrane, leading to catastrophic rupture. This sequential execution of pore formation by GSDMs followed by NINJ1-mediated rupture ensures the full release of large DAMPs and amplifies inflammatory signaling. LDH, lactate dehydrogenase; NINJ1 (Ninjurin 1), nerve injury–induced protein 1; TNF-α, tumor necrosis factor-alpha
Paper: From pores to rupture: Structural basis and regulation of lytic cell death by gasdermins and NINJ1. Chengliang Wang, et al. J Biol Chem. 2025 Oct;301(10). PMC12547243, F1
Pathway figure: Gasdermin (GSDM)-mediated pyroptosis and NINJ1-mediated plasma membrane rupture
